CD209: pathway-derived functional interactions
Reactome functional interaction network. Organism: Homo sapiens.

CD209 acts on [activation] HRAS, KRAS, NRAS.
CD209 is functionally linked, without direction, to [same complex, shared input] BTN2A1, ICAM2, ICAM3.